Isopentenyl diphosphate biosynthesis via DXP pathway in Gemmatimonas aurantiaca (strain DSM 14586 / JCM 11422 / NBRC 100505 / T-27)

Class: Isoprenoid biosynthesis

Sub-pathway: isopentenyl diphosphate from 1-deoxy-D-xylulose 5-phosphate
Step 4 of 6: 2-C-methyl-D-erythritol 2,4-cyclodiphosphate synthase, gene ispF (GAU_1631), UniProt C1A8W3, EC 4.6.1.12
  4-CDP-2-C-methyl-D-erythritol 2-phosphate = 2-C-methyl-D-erythritol 2,4-cyclic diphosphate + CMP [RHEA:23864]
  Cofactors: a divalent metal cation
  Evidence for the pathway: by sequence model
